Regulon: NmlR regulon
Organism: Burkholderia mallei ATCC 23344
Source: RegPrecise 3
Regulator type: Transcription factor
Regulation mode: activator
Size: 1 genes in 1 operons
Method: comparative genomics reconstruction; positions are relative to the first gene's start codon
Biological process: Carbonyl stress response
Effector: Diamide
Regulator family: MerR
Regulator locus tag: BMA1374
Regulog: NmlR - Burkholderia

Regulated operons:
- nmlR. Site: CTTAGAGTGCACTCTAAG at -37 (score 6.2). Genes: nmlR (BMA1374): Carbonyl stress transcriptional regulator, MerR family.
